D-ribose degradation in Staphylococcus aureus (strain N315)

Class: Carbohydrate metabolism

Sub-pathway: D-ribose 5-phosphate from beta-D-ribopyranose
Step 1 of 2: D-ribose pyranase, gene rbsD (SA0259), UniProt Q7A7T6, EC 5.4.99.62
  beta-D-ribopyranose = beta-D-ribofuranose [RHEA:25432]
  Location: Cytoplasm
  Function: Catalyzes the interconversion of beta-pyran and beta-furan forms of D-ribose.
  Evidence for the pathway: by sequence model
